Dichlorvos
Oreochromis mossambicus, Comparative Toxicogenomics Database, MeSH D004006

Dichlorvos results in decreased activity of protein:
- ACHE (PMID 7233448)
